Reaction: Glutathione-4-Oxonon-2-enal (MNXM163399) + NADPH (MNXM738702) = Glutathione-1-Hydroxynon-2-en-4-one (MNXM167829) + NADP(+) (MNXM5)
Not balanced or not checked.
Compounds:
- Glutathione-4-Oxonon-2-enal (MNXM163399; sabiorkM:18819)
- NADPH (MNXM738702; chebi:57783), C21H26N7O17P3, charge -4, SMILES NC(=O)C1=CN([C@@H]2O[C@H](COP(=O)([O-])OP(=O)([O-])OC[C@H]3O[C@@H](N4C=NC5=C4N=CN=C5N)[C@H](OP(=O)([O-])[O-])[C@@H]3O)[C@@H](O)[C@H]2O)C=CC1
- Glutathione-1-Hydroxynon-2-en-4-one (MNXM167829; sabiorkM:18817)
- NADP(+) (MNXM5; chebi:58349), C21H25N7O17P3, charge -3, SMILES NC(=O)C1=CC=C[N+]([C@@H]2O[C@H](COP(=O)([O-])OP(=O)([O-])OC[C@H]3O[C@@H](N4C=NC5=C4N=CN=C5N)[C@H](OP(=O)([O-])[O-])[C@@H]3O)[C@@H](O)[C@H]2O)=C1

The same reaction in each source database:
- SABIO-RK: H+ + NADPH + Glutathione-4-Oxonon-2-enal = NADP+ + Glutathione-1-Hydroxynon-2-en-4-one

Names: carbonyl reductase (NADPH)
EC numbers: 1.1.1.184 (carbonyl reductase (NADPH))
Source identifiers: SABIO-RK 6510
MetaNetX MNXR132764
